Phylloquinone biosynthesis in Desulfotalea psychrophila (strain LSv54 / DSM 12343)

Class: Cofactor biosynthesis

Member: o-succinylbenzoate synthase, gene menC (DP0251), UniProt Q6ARP5, EC 4.2.1.113
  (1R,6R)-6-hydroxy-2-succinyl-cyclohexa-2,4-diene-1-carboxylate = 2-succinylbenzoate + H2O [RHEA:10196] PMID:24872444
  Cofactors: a divalent metal cation
  Evidence for the pathway: by similarity
